YNCD0013C (SGD:S000006700)
GO-CAM causal activity model. Organism: Saccharomyces cerevisiae S288C.

Annotated activities:
- YNCD0013C acts in translational elongation [curator inference: PMID 9023104]
- YNCD0013C has triplet codon-amino acid adaptor activity [match to sequence model: PMID 9023104]
Other statements:
- YNCD0013C (located in cytosol) [curator inference: PMID 9023104]